Causal activity model. Organism: Homo sapiens.

1. ubiquitin-like ligase-substrate adaptor activity, enabled by KIF12 [mutant phenotype: PMID 39920308]
   input: ACACA [PMID 39920308]; COP1 [PMID 39920308]
   occurs in: cytoplasm [PMID 39920308]
   part of: ubiquitin-dependent protein catabolic process (part of negative regulation of fatty acid biosynthetic process) [PMID 39920308]
   provides input for step 2 (COP1 ubiquitin protein ligase activity) [curator inference: PMID 39920308]

2. ubiquitin protein ligase activity, enabled by COP1 [mutant phenotype: PMID 19805145]
   input: ACACA [PMID 39920308]
   occurs in: cytoplasm [PMID 39920308]
   part of: ubiquitin-dependent protein catabolic process (part of negative regulation of fatty acid biosynthetic process) [PMID 39920308]
   directly negatively regulates (-) step 3 (ACACA acetyl-CoA carboxylase activity)

3. acetyl-CoA carboxylase activity, enabled by ACACA [direct assay: PMID 20457939]
   part of: fatty acid biosynthetic process [GO_REF:0000024]

Gene products: ACACA, COP1, KIF12

Model: KIF12 involved in negative regulation of fatty acid biosynthesis via ACACA ubiquitination by COP1 (Human)